Equation: L-gulonate + NADP(+) = aldehydo-D-glucuronate + NADPH + H(+)
Left side:
- L-gulonate: CHEBI:13115; formula C6H11O7, charge -1; SMILES O=C([O-])[C@@H](O)[C@@H](O)[C@H](O)[C@@H](O)CO
- NADP(+) [NADP(3−)]: CHEBI:58349; formula C21H25N7O17P3, charge -3; SMILES NC(=O)c1ccc[n+]([C@@H]2O[C@H](COP(=O)([O-])OP(=O)([O-])OC[C@H]3O[C@@H](n4cnc5c(N)ncnc54)[C@H](OP(=O)([O-])[O-])[C@@H]3O)[C@@H](O)[C@H]2O)c1
Right side:
- aldehydo-D-glucuronate: CHEBI:142686; formula C6H9O7, charge -1; SMILES O=C[C@H](O)[C@@H](O)[C@H](O)[C@H](O)C(=O)[O-]
- NADPH [NADPH(4−)]: CHEBI:57783; formula C21H26N7O17P3, charge -4; SMILES NC(=O)C1=CN([C@@H]2O[C@H](COP(=O)([O-])OP(=O)([O-])OC[C@H]3O[C@@H](n4cnc5c(N)ncnc54)[C@H](OP(=O)([O-])[O-])[C@@H]3O)[C@@H](O)[C@H]2O)C=CC1
- H(+) [hydron]: CHEBI:15378; formula H, charge 1; SMILES [H+]
Reaction SMILES (left to right): O=C([O-])[C@@H](O)[C@@H](O)[C@H](O)[C@@H](O)CO.NC(=O)C1=CC=C[N+]([C@@H]2O[C@H](COP(=O)([O-])OP(=O)([O-])OC[C@H]3O[C@@H](N4C=NC5=C4N=CN=C5N)[C@H](OP(=O)([O-])[O-])[C@@H]3O)[C@@H](O)[C@H]2O)=C1>>[H]C(=O)[C@H](O)[C@@H](O)[C@H](O)[C@H](O)C(=O)[O-].NC(=O)C1=CN([C@@H]2O[C@H](COP(=O)([O-])OP(=O)([O-])OC[C@H]3O[C@@H](N4C=NC5=C4N=CN=C5N)[C@H](OP(=O)([O-])[O-])[C@@H]3O)[C@@H](O)[C@H]2O)C=CC1.[H+]
Status: approved, chemically balanced.
Specific form of: a primary alcohol + NADP(+) = an aldehyde + NADPH + H(+) (RHEA:15937)

Enzymes curated in Swiss-Prot (13 proteins, 8 organisms):
- Homo sapiens (Human): AKR1A1 (P14550; experimental; PMID:10510318, PMID:30538128); AKR1B1 (P15121; experimental; PMID:1936586, PMID:4402695)
- Mus musculus (Mouse): Akr1b1 (P45376; by similarity); Akr1a1 (Q9JII6; experimental; PMID:15769935, PMID:20410296, PMID:22820017)
- Rattus norvegicus (Rat): Akr1b1 (P07943; by similarity); Akr1a1 (P51635; experimental; PMID:22820017)
- Bos taurus (Bovine): AKR1B1 (P16116; by similarity); AKR1A1 (Q3ZCJ2; by similarity)
- Cricetulus griseus (Chinese hamster) (Cricetulus barabensis griseus): AKR1A1 (O70473; by similarity)
- Oryctolagus cuniculus (Rabbit): AKR1B1 (P15122; by similarity)
- Pongo abelii (Sumatran orangutan) (Pongo pygmaeus abelii): AKR1A1 (Q5R5D5; by similarity)
- Sus scrofa (Pig): AKR1A1 (P50578; by similarity); AKR1B1 (P80276; by similarity)

Literature: PMID:20410296, PMID:13913518, PMID:13787380, PMID:16919, PMID:22820017

Enzyme classification: EC 1.1.1.19, glucuronate reductase
Gene Ontology function: GO:0047939 L-glucuronate reductase activity
Cross-references: MetaCyc GLUCURONATE-REDUCTASE-RXN; KEGG R01481
Rhea entry RHEA:14909.
